tRNA containing N1-methylguanine (cpd12483) in ModelSEED biochemistry

formula C11H13N5O11P2R2, charge -2, mass 766.0; SMILES *OP(=O)([O-])OC[C@H]1O[C@@H](n2cnc3c(=O)n(C)c(N)nc32)[C@H](O)[C@@H]1OP(=O)([O-])O*

Synonyms: N1-Methylguanine in tRNA; a tRNA containing N1-methylguanine; an N1-methylguanine in 23S rRNA; an N1-methylguanine in tRNA; an N1-methylguanine37 in tRNAPhe; an N1-methylguanine745 in 23S rRNA; an N1-methylguanine in rRNA; rRNA containing N1-methylguanine

KEGG C04157; MetaCyc N1-Methylguanine-containing-23S-rRNAs, N1-Methylguanine-containing-rRNAs, RNA-21

Formed in:
- S-Adenosyl-L-methionine + tRNA <=> S-Adenosyl-homocysteine + tRNA containing N1-methylguanine (rxn05864, EC 2.1.1.31)
- S-Adenosyl-L-methionine + tRNA guanine <=> S-Adenosyl-homocysteine + H+ + tRNA containing N1-methylguanine (rxn11548)
- S-Adenosyl-L-methionine + tRNA-Holder <=> S-Adenosyl-homocysteine + tRNA containing N1-methylguanine (rxn29931, EC 2.1.1.31)
- S-Adenosyl-L-methionine + 16S-rRNA-guanine-1207 <=> S-Adenosyl-homocysteine + H+ + tRNA containing N1-methylguanine (rxn45746, EC 2.1.1.228)
Consumed in:
- S-Adenosyl-L-methionine + Pyruvate + tRNA containing N1-methylguanine <=> H2O + CO2 + L-Methionine + 5'-Deoxyadenosine + tRNAPhe-Containing-4-demethylwyosine-37 (rxn44895, EC 4.1.3.44)